# LgoR - Bacteroidaceae

Organism: Bacteroidaceae
Source: RegPrecise 3
Regulator type: Transcription factor
Regulation mode: repressor
Genomes: Bacteroides thetaiotaomicron VPI-5482 (7 genes); Bacteroides ovatus ATCC 8483 (6 genes); Bacteroides vulgatus ATCC 8482 (6 genes); Bacteroides eggerthii DSM 20697 (4 genes); Bacteroides dorei DSM 17855 (6 genes); Bacteroides cellulosilyticus DSM 14838 (6 genes)
Most common sites: TACGCAAAGGTTTACGTA, TACGTAAAGCATTACGTG, TACGTAAACCGTTACGTA, TACGTAACGGTTTACGTA, AACGTAACGGTTTACGTA, TACGTAAACCGTTACGTT

Regulated gene orthologs, most conserved first:
- lgoD (L-galactose dehydrogenase (EC 1.1.1.316), NAD-dependent): 6 of 6 genomes (BT3614, BACOVA_03412, BVU_0219, BACEGG_00150, BACDOR_00330, BACCELL_03921)
- lgoL (L-galactono-1,5-lactone lactonase): 6 of 6 genomes (BT3615, BACOVA_03413, BVU_0220, BACEGG_00149, BACDOR_00329, BACCELL_03922)
- lgoP (Predicted L-galactose permease, FucP family): 6 of 6 genomes (BT3616, BACOVA_03414, BVU_0221, BACEGG_00148, BACDOR_00328, BACCELL_03923)
- lgaD (L-galactonate dehydrogenase): 6 of 6 genomes (BT3617, BACOVA_03416, BVU_0222, BACEGG_00147, BACDOR_00327, BACCELL_03924)
- GH43 (Glycosyl hydrolase family 43): 4 of 6 genomes (BT4159, BVU_0122, BACDOR_00441, BACCELL_03654)
- lgoR (Predicted transcriptional regulator for L-galactose utilization, LacI family): 3 of 6 genomes (BT3613, BACOVA_03411, BACCELL_03920)
- GH28 (Endopygalactorunase, Glycosyl hydrolase family 28): 2 of 6 genomes (BVU_0121, BACDOR_00442)
- GH35 (Glycosyl hydrolase family 35): 1 of 6 genomes (BT4160)

Biological process: L-galactose utilization
Effector: L-galactose
Regulator family: LacI
